Curated chemical-gene interactions, Comparative Toxicogenomics Database
Organism: Gadus morhua

The compound results in increased secretion of protein:
- VTG3 (PMID 39087390)

Compound: bisphenol E (MeSH C000705701)
